7,8-dihydroberberine (cpd32146) in ModelSEED biochemistry

formula C20H19NO4, charge 0, mass 337.374; SMILES COc1ccc2c(c1OC)CN1CCc3cc4c(cc3C1=C2)OCO4; InChIKey FZAGOOYMTPGPGF-UHFFFAOYSA-N

Synonyms: 9,10-dimethoxy-5,8-dihydro-6H-[1,3]dioxolo[4,5-g]isoquino[3,2-a]isoquinoline; dihydroberberine; dihydroumbellatine

MetaCyc CPD-16870

Formed in:
- NADPH + Berberine <=> NADP + 7,8-dihydroberberine (rxn43877)
Consumed in:
- NADPH + H+ + 7,8-dihydroberberine => NADP + (R)-Canadine (rxn41597)